Ligand: SU6656
Type: synthetic organic

Targets:
aurora kinase B [AURKB] (inhibitor, inhibition; pIC50 7.7; human; PMID 17850214)
aurora kinase C [AURKC] (inhibitor, inhibition; pIC50 7.8; human; PMID 17850214)
BR serine/threonine kinase 2 [BRSK2] (inhibitor, inhibition; pIC50 7.0; human; PMID 17850214)
LCK proto-oncogene, Src family tyrosine kinase [LCK] (inhibitor, inhibition; pIC50 6.8; human; PMID 17850214)
LYN proto-oncogene, Src family tyrosine kinase [LYN] (inhibitor, inhibition; pIC50 6.9; human; PMID 18077363)
SRC proto-oncogene, non-receptor tyrosine kinase [SRC] (inhibitor, inhibition; pIC50 7.1; human; PMID 22818848)
YES proto-oncogene 1, Src family tyrosine kinase [YES1] (inhibitor, inhibition; pIC50 7.7; human; PMID 18077363)